Organism: Homo sapiens
Source: CollecTRI2
Regulator class: DNA-binding transcription factor
Content: signed links from curated resources and from text mining of abstracts (ExTRI2); counts in brackets are statements of an increase or a decrease

Activated targets (17):
- EGR2 (early growth response 2): ExTRI2, GEREDB (2 up, 0 down); PMID 16311519
- DDC (dopa decarboxylase): ExTRI2, TRRUST; PMID 9602135, 14741405, 11311976
- TRIM8 (tripartite motif containing 8): ExTRI2; PMID 32929213
- GNRH1 (gonadotropin releasing hormone 1): ExTRI2, TRRUST, TFactS, SIGNOR, DoRothEA_A (5 up, 0 down); PMID 11875100
- GADD45A (growth arrest and DNA damage inducible alpha): ExTRI2; PMID 11704867
- IVL (involucrin): ExTRI2; PMID 20967260
- HSD3B2 (hydroxy-delta-5-steroid dehydrogenase, 3 beta- and steroid delta-isomerase 2): ExTRI2; PMID 35583599
- PLLP (plasmolipin): ExTRI2; PMID 38082312
- STMN2 (stathmin 2): ExTRI2; PMID 31302154
- TPH2 (tryptophan hydroxylase 2): ExTRI2; PMID 17568567
- TDO2 (tryptophan 2,3-dioxygenase): GEREDB; PMID 17568567
- PAX3 (paired box 3): ExTRI2, TRRUST, GEREDB, NTNU Curated (4 up, 0 down); PMID 22290434, 16179863, 15465489
- FLG (filaggrin): ExTRI2; PMID 20967260
- NES (nestin): ExTRI2, TFactS, GEREDB (2 up, 0 down); PMID 18349072, 15893976, 19147497
- NTF3 (neurotrophin 3): ExTRI2 (2 up, 0 down); PMID 29549646
- CRH (corticotropin releasing hormone): ExTRI2; PMID 10446900, 15767276, 15178247
- DLK1 (delta like non-canonical Notch ligand 1): ExTRI2; PMID 17141158

Repressed targets (9):
- PDE5A (phosphodiesterase 5A): ExTRI2, TRRUST (1 up, 2 down); PMID 21215707, 21251608
- CDH13 (cadherin 13): ExTRI2, TRRUST, NTNU Curated (0 up, 5 down); PMID 23069940
- MITF (melanocyte inducing transcription factor): ExTRI2, TRRUST, SIGNOR, NTNU Curated (3 up, 6 down); PMID 18628967, 24062982, 22290434, 18829533, 30277012, 22988297, 20337985, 26387540 and 2 more
- AXL (AXL receptor tyrosine kinase): ExTRI2; PMID 33119145
- PTEN (phosphatase and tensin homolog): ExTRI2 (1 up, 1 down); PMID 34140478
- ENOX2 (ecto-NOX disulfide-thiol exchanger 2): ExTRI2 (0 up, 2 down); PMID 30029680, 27271588
- TYR (tyrosinase): ExTRI2, GEREDB, NTNU Curated (1 up, 3 down); PMID 7478537
- SOX9 (SRY-box transcription factor 9): ExTRI2 (2 up, 1 down); PMID 35398178
- PLXNA2 (plexin A2): ExTRI2; PMID 11067921

Targets with no sign in the literature, given a positive sign by the database's default rules (32):
- ASCL1 (achaete-scute family bHLH transcription factor 1): ExTRI2; PMID 22042773
- AVP (arginine vasopressin): GEREDB; PMID 12644309
- CDK5 (cyclin dependent kinase 5): ExTRI2; PMID 11859196
- CDK5R1 (cyclin dependent kinase 5 regulatory subunit 1): ExTRI2; PMID 11859196
- CDK5R2 (cyclin dependent kinase 5 regulatory subunit 2): ExTRI2; PMID 11859196
- CITED1 (Cbp/p300 interacting transactivator with ED-rich tail 1): ExTRI2; PMID 9721210
- CTNNA2 (catenin alpha 2): ExTRI2; PMID 38168325
- DLL1 (delta like canonical Notch ligand 1): Pavlidis2021; PMID 17141158
- EOMES (eomesodermin): ExTRI2; PMID 10974533
- FABP7 (fatty acid binding protein 7): ExTRI2, TRRUST; PMID 21771320
- FOXA2 (forkhead box A2): ExTRI2; PMID 9602135
- FOXP2 (forkhead box P2): ExTRI2, TRRUST; PMID 23197593
- GPX6 (glutathione peroxidase 6): NTNU Curated; PMID 9706393
- HLA-DRA (major histocompatibility complex, class II, DR alpha): ExTRI2; PMID 17576670
- IL34 (interleukin 34): ExTRI2; PMID 25395235
- INSM1 (INSM transcriptional repressor 1): ExTRI2; PMID 26482608
- KCNN3 (potassium calcium-activated channel subfamily N member 3): TFactS
- KITLG (KIT ligand): ExTRI2, GEREDB; PMID 20337985
- LRRTM4 (leucine rich repeat transmembrane neuronal 4): ExTRI2; PMID 38168325
- MIR320E (microRNA 320e): ExTRI2; PMID 30545964
- NAIP (NLR family apoptosis inhibitory protein): ExTRI2; PMID 11955612
- NFIA (nuclear factor I A): ExTRI2; PMID 28892058
- NKX2-1 (NK2 homeobox 1): TRRUST; PMID 23358112
- NR4A2 (nuclear receptor subfamily 4 group A member 2): ExTRI2; PMID 22042773
- PITX3 (paired like homeodomain 3): ExTRI2; PMID 22042773
- PTGS2 (prostaglandin-endoperoxide synthase 2): ExTRI2; PMID 24694232
- SERPINE2 (serpin family E member 2): TFactS
- SOX2 (SRY-box transcription factor 2): ExTRI2; PMID 27784708
- UCN (urocortin): ExTRI2; PMID 9628819
- VSX2 (visual system homeobox 2): ExTRI2; PMID 15893976
- WNT1 (Wnt family member 1): ExTRI2; PMID 22042773
- ZIC1 (Zic family zinc finger 1): ExTRI2; PMID 25991548

Regulator: POU3F2 (POU class 3 homeobox 2)
